AHCYL2 (adenosylhomocysteinase-like 2)
Signalling relations curated in SPIKE. Organism: Homo sapiens.

Interacts with: TRAF6 (IP) [PMID 17353931]